Operon: coaX to yacC operon
Species: Bacillus subtilis 168
Database: SubtiWiki

Genes in order:
1. coaX (BSU_00700): pantothenate kinase
2. yacC (BSU_00710): putative disulfide bond chaperone

Sigma factor: sigM
Activated by: spx
